Pathway figure: Carotenoids pathway showing synthesis of lutein, Beta-carotene, Alpha-carotene, and zeaxanthin from phytoene in D
Paper: Potential of New Isolates of Dunaliella Salina for Natural β-Carotene Production. Yanan Xu, et al. Biology (Basel). 2018 Mar;7(1):14. PMC5872040, F9
Automatic matches of the figure's words to Homo sapiens gene names (unchecked): TNFSF14

Caption: Carotenoids pathway showing synthesis of lutein, β-carotene, α-carotene, and zeaxanthin from phytoene in D. salina and possible functions of the major carotenoids (Adapted from [,]).
